MNXR178863: TRANS-RXNAVI-26524.ce.brachyexp.CPD-1244_CPD-1244

Reaction: PMF (MNXM01) [side 1] + alpha-maltose 6'-phosphate (MNXM1104316) [side 1] = PMF (MNXM01) [side 2] + alpha-maltose 6'-phosphate (MNXM1104316) [side 2]
Mass and charge balanced. Transport between compartments.
Compounds:
- PMF (MNXM01; mnx:PMF), H, charge 1, SMILES [H+]
- alpha-maltose 6'-phosphate (MNXM1104316; chebi:57478), C12H21O14P, charge -2, SMILES O=P([O-])([O-])OC[C@H]1O[C@H](O[C@H]2[C@H](O)[C@@H](O)[C@@H](O)O[C@@H]2CO)[C@H](O)[C@@H](O)[C@@H]1O

The same reaction in each source database:
- ModelSEED rxn29576 (TRANS-RXNAVI-26524.ce.brachyexp.CPD-1244_CPD-1244): H+ [outside] + maltose-6-phosphate [outside] = H+ [inside] + maltose-6-phosphate [inside]
